enabled by itga4 Drer
GO-CAM causal activity model. Organism: Danio rerio.

Activities in causal order:
1. activity of itga4 [PMID 31582646]
   is causally upstream of or within step 2 (blood vessel development) [PMID 31582646]
2. blood vessel development
   occurs in: cranial blood vessel [PMID 31582646]
3. activity of itga4 [PMID 31582646]
   is causally upstream of or within regulation of vascular permeability [PMID 31582646]

Gene products: itga4